Organism: Methanothrix thermoacetophila (strain DSM 6194 / JCM 14653 / NBRC 101360 / PT) (Methanosaeta thermophila)

Sub-pathway: glycine from L-serine
Step 1 of 1: Serine hydroxymethyltransferase, gene glyA (Mthe_1241), UniProt A0B8J6, EC 2.1.2.1
  (6R)-5,10-methylene-5,6,7,8-tetrahydrofolate + glycine + H2O = (6S)-5,6,7,8-tetrahydrofolate + L-serine [RHEA:15481]
  Cofactors: pyridoxal 5'-phosphate
  Location: Cytoplasm
  Function: Catalyzes the reversible interconversion of serine and glycine with tetrahydrofolate (THF) serving as the one-carbon carrier. Also exhibits THF-independent aldolase activity toward beta-hydroxyamino acids, producing glycine and aldehydes, via a retro-aldol mechanism.
  Evidence for the pathway: by sequence model

Pathway: glycine biosynthesis (amino-acid biosynthesis) in Methanothrix thermoacetophila (strain DSM 6194 / JCM 14653 / NBRC 101360 / PT) (Methanosaeta thermophila).
